Ortholog: MICOS complex subunit MIC27
KEGG ortholog K24626
Symbol: APOOL

Functional classification
  KEGG Orthology (KO) > Brite Hierarchies > Protein families: genetic information processing > Mitochondrial biogenesis
  Mitochondrial biogenesis > Mitochondrial protein import machinery > Inner mambrane > MICOS complex

Genes in model organisms
  Homo sapiens (human): APOOL
  Mus musculus (house mouse): Apool
  Drosophila melanogaster (fruit fly): Mic26-27
  Caenorhabditis elegans (nematode): moma-1
  Rattus norvegicus (rat): Apool
  Danio rerio (zebrafish): apool

References
  Weber TA et al. APOOL is a cardiolipin-binding constituent of the Mitofilin/MINOS protein complex determining cristae morphology in mammalian mitochondria. PLoS One 8:e63683 (2013) doi:10.1371/journal.pone.0063683
